EC 1.3.1.129: (2E)-2-enoyl-CoA carboxylase/reductase

Reaction catalysed:
- a 2-carboxyacyl-CoA + NADP(+) = a (2E)-2-enoyl-CoA + CO2 + NADPH + H(+)
Comments:
- This bacterial enzyme, which is similar to EC 1.3.1.85 has a broad substrate range and participates in production of different 2-carboxyacyl-CoA products, which serve as unusual extender units for some polyketide synthases.
- The enzyme belongs to the medium-chain reductase/dehydrogenase (MDR) superfamily and requires an NADPH cosubstrate.
- The carboxylation reaction mechanism begins with the transfer of the hydride from NADPH onto the beta-carbon of the enoyl-CoA to yield a thioester enolate, followed by the electrophilic attack of CO2 at the alpha-carbon.
Class: Oxidoreductases (EC 1.-.-.-) > Acting on the CH-CH group of donors (EC 1.3.-.-) > With NAD(+) or NADP(+) as acceptor (EC 1.3.1.-)
Rhea reactions: a 2-carboxyacyl-CoA + NADP(+) = a (2E)-enoyl-CoA + CO2 + NADPH (RHEA:87379)
